L-ascorbate biosynthesis II (plants, L-gulose pathway)

Source: MetaCyc pathway diagram

Processes:
1. GDP-α-D-mannose => GDP-β-L-gulose
2. GDP-β-L-gulose + phosphate => H+ + GDP + β-L-gulose 1-phosphate
3. H2O + β-L-gulose 1-phosphate => L-gulopyranose + phosphate
4. L-gulopyranose + NAD+ => NADH + H+ + L-gulono-1,4-lactone
5. 2 an oxidized c-type cytochrome + L-gulono-1,4-lactone => 3 H+ + L-ascorbate + 2 a reduced c-type cytochrome
   catalysed by: Rv1771

Identifier: PWY4FS-11
